ONO-8430506
Rattus norvegicus, Comparative Toxicogenomics Database, MeSH C000592118

ONO-8430506 results in decreased activity of protein:
- Enpp2 (PMID 24747415)

Effects on cell and tissue processes:
- ONO-8430506 results in decreased urinary tract smooth muscle contraction, in Urethra (PMID 24747415)
